EC 4.2.1.112: acetylene hydratase (BRENDA)
Reaction: acetaldehyde = Acetylene + H2O
Class: Lyases > Carbon-oxygen lyases > Hydro-lyases
Synonyms: (E)-4-hydroxy-3-methyl-but-2-enyl diphosphate reductase, AH, HMBPP reductase, ispH, More, tungsten-dependent acetylene hydratase
KEGG pathways: Chloroalkane and chloroalkene degradation; Microbial metabolism in diverse environments
MetaCyc pathways: acetylene degradation (anaerobic)

Protein:
- Syntrophotalea acetylenica, Syntrophotalea acetylenica WoAcy1 / DSM 3246, Escherichia coli, Gordonia alkanivorans, Norcadia rhodochorous, Rhodobacter capsulatus, Rhodococcus opacus, Rhodococcus ruber, Rhodococcus sp. A1 [Einsle 2005, Meckenstock 1999, Yadav 1997, Rosner 1995, Seiffert 2007, Vincent 2010, Antony 2009, Liao 2011, Tenbrink 2011, Liao 2010, Liao 2013, Kroneck 2016]
- isolated from soil, aerobic strain; Gordonia sp., Gordonia sp. aerobic, Rhodococcus ruber, Rhodococcus ruber aerobic [Rosner 1997]
- two aerobic isolates from soil, DSM 44186 and 44188; Rhodococcus opacus [Rosner 1997]
- Q71EW5; Syntrophotalea acetylenica [Kroneck 2016, Boll 2016]

Reaction and mechanism:
- acetaldehyde = acetylene + H2O (acetylene hydratase harbors two pyranopterins bound to tungsten, and a [4Fe-4S] cluster. Tungsten is coordinated by four dithiolene sulfur atoms, one cysteine sulfur, and one oxygen ligand. The enzyme activity requires a strong reductant suggesting (IV) as the active oxidation state. Two different types of reaction pathways have been proposed, the reaction does not involve a net electron transfer); Rhodobacter capsulatus, Rhodococcus ruber, Rhodococcus opacus, Gordonia alkanivorans, Norcadia rhodochorous, Rhodococcus sp. A1 [Kroneck 2016]
- acetaldehyde = acetylene + H2O (acetylene hydratase harbors two pyranopterins bound to tungsten, and a [4Fe-4S] cluster. Tungsten is coordinated by four dithiolene sulfur atoms, one cysteine sulfur, and one oxygen ligand. The enzyme activity requires a strong reductant suggesting (IV) as the active oxidation state. Two different types of reaction pathways have been proposed, the reaction does not involve a net electron transfer. The nature of the oxygen ligand of the W center in the enzyme is crucial to formulate a reaction mechanism. Residue Asp13 is catalytically important because it activates the oxygen atom for the addition to the C-C triple bond. Reaction mechanism analysis, overview); Syntrophotalea acetylenica [Boll 2016]
- acetaldehyde = acetylene + H2O (acetylene hydratase harbors two pyranopterins bound to tungsten, and a [4Fe-4S] cluster. Tungsten is coordinated by four dithiolene sulfur atoms, one cysteine sulfur, and one oxygen ligand. The enzyme activity requires a strong reductant suggesting (IV) as the active oxidation state. Two different types of reaction pathways have been proposed, the reaction does not involve a net electron transfer. The nature of the oxygen ligand of the W center in the enzyme is crucial to formulate a reaction mechanism. Residue Asp13 is catalytically important because it activates the oxygen atom for the addition to the C-C triple bond. Representation of the five-step catalytic cycle, with Asp13 acting as a key player in the mechanism, and W binding and activating C2H2, and providing electrostatic stabilization to the transition states and intermediates); Syntrophotalea acetylenica [Kroneck 2016]
- acetaldehyde = acetylene + H2O (active site channel structure and detailed catalytic mechanism); Syntrophotalea acetylenica [Seiffert 2007]
- acetaldehyde = acetylene + H2O (active-site access, active-site architecture, and reaction mechanism, overview); Syntrophotalea acetylenica [Tenbrink 2011]
- acetaldehyde = acetylene + H2O (active-site modeling and reaction mechanism involving direct coordination of the substrate to the tungsten ion, followed by a nucleophilic attack by a water molecule concerted with a proton transfer to a second-shell aspartate, which then reprotonates the substrate. A tungsten-bound hydroxide plays the key role performed by Asp13 in the enzyme, rate-limiting proton transfer step from Asp13 residue to the C2 center of the vinyl anion); Syntrophotalea acetylenica [Liao 2011]
- acetaldehyde = acetylene + H2O (active-site modeling and reaction mechanism, detailed overview. The mechanism starts with a ligand exchange step, in which the acetylene substrate displaces the tungsten-bound water molecule and binds to the metal in an eta2 fashion. Then the nucleophilic attack takes place nearly perpendicularly to the W-C-C plane, concerted nucleophilic attack-proton transfer transition state and the resulting vinyl anion intermediate, W=C=CH2 vinylidene intermediate, overview. To complete the reaction, the vinyl alcohol now needs only to tautomerize to acetaldehyde. At this point, the vinyl alcohol can be released and the interconversion can take place outside the active site. Alternative mechanisms, overview); Syntrophotalea acetylenica [Liao 2010]
- acetaldehyde = acetylene + H2O (reaction mechanism involving molybdenum-cofactor and tungsten/iron-sulfur cluster, structure-function modeling, overview); Syntrophotalea acetylenica [Yadav 1997]

Natural substrates and products:
- acetylene + H2O -> acetaldehyde; Syntrophotalea acetylenica, Syntrophotalea acetylenica WoAcy1 / DSM 3246, Rhodococcus ruber, Rhodococcus opacus, Gordonia sp., Rhodococcus ruber aerobic, Gordonia sp. aerobic [Einsle 2005, Meckenstock 1999, Rosner 1997, Rosner 1995, Seiffert 2007, Antony 2009]
- acetylene + H2O -> acetaldehyde (oxidised enzyme); Escherichia coli [Liao 2013]
- acetylene + H2O <=> acetaldehyde; Syntrophotalea acetylenica, Syntrophotalea acetylenica WoAcy1 / DSM 3246, Rhodobacter capsulatus, Rhodococcus ruber, Rhodococcus opacus, Gordonia alkanivorans, Norcadia rhodochorous, Rhodococcus sp. A1 [Yadav 1997, Liao 2011, Tenbrink 2011, Liao 2010, Kroneck 2016, Boll 2016]

Substrates and products:
- no activity with ethylene, methylene blue, or anthraquinone disulfonate, the purified enzyme has no coenzyme A-acetylating aldehyde dehydrogenase activity; Syntrophotalea acetylenica, Syntrophotalea acetylenica WoAcy1 / DSM 3246 [Rosner 1995]
- no activity with propyne, ethylene, and acetonitrile, calculated barriers for hydration of the compounds compared to acetylene, overview; Syntrophotalea acetylenica [Liao 2011]
- the enzyme is highly specific for acetylene; Rhodobacter capsulatus, Rhodococcus ruber, Rhodococcus opacus, Gordonia alkanivorans, Syntrophotalea acetylenica, Norcadia rhodochorous, Rhodococcus sp. A1 [Kroneck 2016, Boll 2016]
- acetylene + H2O -> acetaldehyde; Syntrophotalea acetylenica [Vincent 2010]
- acetylene + H2O -> acetaldehyde (a non-redox reaction); Syntrophotalea acetylenica [Seiffert 2007]
- acetylene + H2O -> acetaldehyde (product: the subsequent disproportionation of acetaldehyde yields acetate and ethanol); Syntrophotalea acetylenica, Syntrophotalea acetylenica WoAcy1 / DSM 3246 [Einsle 2005]
- acetylene + H2O <=> acetaldehyde (the active site residues Asp13, Lys48, and Ile142 are involved in catalysis. Asp13 close to W(IV) coordinates two molybdopterin-guanosine-dinucleotide ligands, Lys48 couples the [4Fe-4S] cluster to the W site, and Ile142 is part of a hydrophobic ring at the end of the substrate access channel designed to accommodate the substrate acetylene); Syntrophotalea acetylenica, Syntrophotalea acetylenica WoAcy1 / DSM 3246 [Tenbrink 2011]
- acetylene + H2O <=> acetaldehyde (the hydration reaction is unique for a tungsten and molybdenum containing enzyme, which are usually redox enzymes); Syntrophotalea acetylenica [Yadav 1997]
- but-3-ynyl diphosphate -> 4-oxobutyl diphosphate (via (E)-4-hydroxybut-3-enyl diphosphate); Escherichia coli [Liao 2013]

Cofactors:
- cofactors bis-WPT guanine dinucleotide and [4Fe-4S] cluster are buried deep inside a four-domain fold, as typically observed for enzymes of the DMSOR family; Syntrophotalea acetylenica [Boll 2016]
- [4Fe-4S] cluster; Rhodobacter capsulatus, Rhodococcus ruber, Rhodococcus opacus, Gordonia alkanivorans, Norcadia rhodochorous, Rhodococcus sp. A1 [Kroneck 2016]
- [4Fe-4S] cluster (low potential ferredoxin-type [4Fe-4S] cluster, the [4Fe-4S] has a midpoint potential around -410 mV); Syntrophotalea acetylenica [Kroneck 2016, Boll 2016]
- molybdenum cofactor (molybdopterin cofactor, 0.94 mol per mol of enzyme in purified recombinant enzyme); Syntrophotalea acetylenica [Tenbrink 2011]
- molybdopterin guanine dinucleotide; Syntrophotalea acetylenica [Vincent 2010, Antony 2009]
- molybdopterin guanine dinucleotide (1.3 mol of cofactor per mol of enzyme); Syntrophotalea acetylenica [Meckenstock 1999]
- molybdopterin guanine dinucleotide (structure-function analysis); Syntrophotalea acetylenica [Yadav 1997]
- tungsto-bis(pyranopterin guanine dinucleotide) (harbors two pyranopterins bound to tungsten); Rhodobacter capsulatus, Rhodococcus ruber, Rhodococcus opacus, Gordonia alkanivorans, Norcadia rhodochorous, Rhodococcus sp. A1 [Kroneck 2016]
- tungsto-bis(pyranopterin guanine dinucleotide) (harbors two pyranopterins bound to tungsten, the enzyme contains 1.3-1.4 mol pyranopterin-guaninedinucleotide cofactor (MGD)); Syntrophotalea acetylenica [Kroneck 2016]
- tungsto-bis(pyranopterin guanine dinucleotide) (the enzyme harbors two pyranopterins bound to tungsten, structure overview); Syntrophotalea acetylenica [Boll 2016]

Metals and ions:
- Mo-dependent enzyme is approximately 10fold less active than the native W-dependent enzyme; Rhodobacter capsulatus [Kroneck 2016]
- no molybdenum detectable; Syntrophotalea acetylenica [Rosner 1995]
- the dependence of AH activity on the applied redox potential gives a midpoint potential of -340 mV. Mo-dependent enzyme is approximately 10fold less active than the native W-dependent enzyme. Attempts to insert vanadium into the enzyme's active site fail; Syntrophotalea acetylenica [Kroneck 2016]
- the dependence of AH activity on the applied redox potential gives a midpoint potential of -340 mV. Mo-dependent enzyme is approximately 10fold less active than the native W-dependent enzyme. W is generally preferred over Mo in low-potential redox catalysis; Syntrophotalea acetylenica [Boll 2016]
- the enzyme does not require reductive additives; Rhodococcus ruber, Gordonia sp. [Rosner 1997]
- Fe2+ ([Fe4S4] cluster involved in hydratase reaction. The enzyme protects the [Fe4S4] cluster from O2 complexed with intermediate or product); Escherichia coli [Liao 2013]
- Fe2+ (dependent on, the enzyme is a tungsten/iron-sulfur protein with [3Fe-4S], 2.0 gAV, low potential [4Fe-4S] cluster which is highly sensitive to oxidation, 4.8 mol of iron per mol of enzyme, 3.9 mol of acid-labile sulfur per mol of enzyme); Syntrophotalea acetylenica [Meckenstock 1999]
- Fe2+ (dependent on, the enzyme is a tungsten/iron-sulfur protein with [4Fe-4S], N-terminal binding cluster Cys-Xaa-Cys-Xaa-Cys); Syntrophotalea acetylenica [Einsle 2005]
- Fe2+ (in [4Fe-4S] cluster); Rhodobacter capsulatus, Rhodococcus ruber, Rhodococcus opacus, Gordonia alkanivorans, Norcadia rhodochorous, Rhodococcus sp. A1 [Kroneck 2016]
- Fe2+ (in [4Fe-4S] cluster, the enzyme contains 3.7-3.9 mol Fe/mol enzyme); Syntrophotalea acetylenica [Kroneck 2016, Boll 2016]
- Iron (acetylene hydratase is a tungsten, iron-sulfur enzyme, contains 4.8 mol of iron per mol of enzyme); Syntrophotalea acetylenica [Tenbrink 2011]
- Iron (non-redox-active tungsten/[4Fe-4S] enzyme, a cubane-type [4Fe:4S] cluster, structure analysis, overview); Syntrophotalea acetylenica [Seiffert 2007]
- Iron (the enzyme is a tungsten/iron-sulfur protein); Syntrophotalea acetylenica [Yadav 1997]
- Iron-sulfur cluster (dependent on, the enzyme is a tungsten/iron-sulfur protein, 4.8 mol of iron per mol of enzyme and 3.9 mol od acid-labile sulfur per mol of enzyme); Syntrophotalea acetylenica [Rosner 1995]
- Molybdenum (1.3 mol of molybdopterin-guanine dinucleotide per mol of enzyme); Syntrophotalea acetylenica [Meckenstock 1999]
- Molybdenum (a Mo-dependent active form of AH (Mo-AH) can also be obtained from Pelobacter acetylenicus); Syntrophotalea acetylenica [Kroneck 2016, Boll 2016]
- Molybdenum (a Mo-dependent active form of AH (Mo-AH) can also be obtained from Rhodobacter capsulatus); Rhodobacter capsulatus [Kroneck 2016]
- Molybdenum (dependent on, enzyme expression also requires molybdenum); Rhodococcus ruber, Rhodococcus opacus, Gordonia sp. [Rosner 1997]
- Molybdenum (molybdopterin-guanine dinucleotide cofactor); Syntrophotalea acetylenica [Yadav 1997]
- Ti(III) citrate (required for activity); Rhodococcus opacus [Kroneck 2016]
- Ti(III)citrate (a strong reductant is absolutely required for activity); Rhodococcus opacus [Rosner 1997]
- Tungsten (a non-redox-active tungsten/[4Fe-4S] enzyme, contains two molybdopterin guanine dinucleotide cofactors, MGD, designated P and Q, structure analysis, bis-molybdopterin guanine dinucleotide-ligated tungsten atom, overview, the tungsten center binds a water molecule that is activated by an adjacent aspartate residue, enabling to attack acetylene bound in a distinct, hydrophobic pocket, this mechanism requires a strong shift of pKa of the aspartate, caused by nearby low-potential [4Fe:4S] cluster, overview); Syntrophotalea acetylenica [Seiffert 2007]
- Tungsten (acetylene hydratase is a tungsten, iron-sulfur enzyme, active W(IV) state structure, contains 0.4 mol of tungsten per mol of enzymeoverview); Syntrophotalea acetylenica [Tenbrink 2011]
- Tungsten (bound with two pyranopterins); Rhodobacter capsulatus, Rhodococcus ruber, Rhodococcus opacus, Gordonia alkanivorans, Norcadia rhodochorous, Rhodococcus sp. A1 [Kroneck 2016]
- Tungsten (bound with two pyranopterins, the enzyme contains 0.4-0.5 mol W/mol enzyme); Syntrophotalea acetylenica [Kroneck 2016, Boll 2016]
- Tungsten (dependent on); Syntrophotalea acetylenica [Liao 2011, Liao 2010]
- Tungsten (dependent on, the enzyme is a tungsten/iron-sulfur protein); Syntrophotalea acetylenica [Einsle 2005]
- Tungsten (dependent on, the enzyme is a tungsten/iron-sulfur protein, 0.4 mol of tungsten per mol of enzyme); Syntrophotalea acetylenica [Rosner 1995]
- Tungsten (dependent on, the enzyme is a tungsten/iron-sulfur protein, 0.5 mol of tungsten per mol of enzyme); Syntrophotalea acetylenica [Meckenstock 1999]
- Tungsten (dependent on, tungstoenzyme); Syntrophotalea acetylenica [Yadav 1997]
- Tungsten (tungstoenzyme); Syntrophotalea acetylenica [Antony 2009]
- Tungsten (tungstoprotein); Syntrophotalea acetylenica [Vincent 2010]

Activators (+):
- no activation by tungstate at 5 mM; Syntrophotalea acetylenica [Rosner 1995]
- the enzyme does not require reductive additives; Rhodococcus ruber, Gordonia sp. [Rosner 1997]
- the enzyme is inducible by acetylene feeding; Syntrophotalea acetylenica [Meckenstock 1999]
- Dithionite (a strong reductant is required for activity); Syntrophotalea acetylenica [Einsle 2005, Rosner 1995]
- Ti(III)citrate (a strong reductant is required for activity); Syntrophotalea acetylenica [Einsle 2005, Rosner 1995]

Inhibitors (-):
- Moessbauer spectroscopic investigation of the enzyme inhibitors, overview; Escherichia coli [Liao 2013]
- no inhibition by citrate, ascorbate, tiron, ferrocene, and EDTA, no inhibition by ethylene at 8 mM; Syntrophotalea acetylenica [Rosner 1995]
- oxidation of AH with one equivalent [Fe(CN)6]3-; Syntrophotalea acetylenica [Kroneck 2016, Boll 2016]
- but-3-ynyl diphosphate; Escherichia coli [Liao 2013]
- CO (90% inhibition at 0.8 mM); Syntrophotalea acetylenica [Rosner 1995]
- cyanide (a cyanide sensitive enzyme); Syntrophotalea acetylenica [Kroneck 2016, Boll 2016]
- HgCl2 (reduces enzyme activity by 40% at 0.01 mM, 80% at 0.1 mM, and 98% at 0.2 mM); Syntrophotalea acetylenica [Rosner 1995]
- KCN (20% inhibition at 1 mM, 40% inhibition at 5-10 mM); Syntrophotalea acetylenica [Rosner 1995]
- molybdate; Syntrophotalea acetylenica [Rosner 1995]
- nitric oxide (complete inhibition at 3 mM); Syntrophotalea acetylenica [Rosner 1995]
- pent-4-ynyl diphosphate; Escherichia coli [Liao 2013]
- propyne (competitive inhibitor); Syntrophotalea acetylenica [Liao 2011]
- propynyl diphosphate; Escherichia coli [Liao 2013]

KM:
- the enzyme activity depends on the redox status, overview; Syntrophotalea acetylenica [Einsle 2005, Meckenstock 1999, Rosner 1995]
- 0.014 mM for Acetylene (pH 7.0, 30°C); Syntrophotalea acetylenica [Rosner 1995]
- 0.014 mM for Acetylene (pH 7.5, 30°C); Syntrophotalea acetylenica [Tenbrink 2011]

Specific activity:
- activity of different purifications, overview; Syntrophotalea acetylenica [Tenbrink 2011]
- 10.7 µmol/min/mg (purified native enzyme); Syntrophotalea acetylenica [Einsle 2005]
- 13 µmol/min/mg (crude cell extract of cells grown in presence of acetylene); Syntrophotalea acetylenica [Meckenstock 1999]
- 14.2 µmol/min/mg (purified recombinant enzyme, pH 7.5, 30°C); Syntrophotalea acetylenica [Tenbrink 2011]
- 26.5 µmol/min/mg (purified native enzyme); Syntrophotalea acetylenica [Meckenstock 1999]
- 69.2 µmol/min/mg (purified enzyme); Syntrophotalea acetylenica [Rosner 1995]

Function:
- Mo-dependent enzyme is approximately 10fold less active than the native W-dependent enzyme; Rhodobacter capsulatus [Kroneck 2016]
- Mo-dependent enzyme is approximately 10fold less active than the native W-dependent enzyme. Active site cavity structure of Pelobacter acetylenicus acetylene hydratase, overview. A C2H2 molecule docked computationally at the AH active site gives an excellent fit in the pocket of the hydrophobic ring with its carbon atoms positioned directly above the oxygen ligand and the carboxylic acid group of Asp13; Syntrophotalea acetylenica [Kroneck 2016]
- Mo-dependent enzyme is approximately 10fold less active than the native W-dependent enzyme. Active site cavity structure of Pelobacter acetylenicus acetylene hydratase, overview. A C2H2 molecule docked computationally at the AH active site gives an excellent fit in the pocket of the hydrophobic ring with its carbon atoms positioned directly above the oxygen ligand and the carboxylic acid group of active site residue Asp13; Syntrophotalea acetylenica [Boll 2016]
- study of the chemoselectivity of tungsten-dependent acetylene hydratase, overview; Syntrophotalea acetylenica [Liao 2011]
- evolution (the enzyme belongs to the tungsten containing enzymes, and is a member of the dimethyl sulfoxide reductase (DMSOR) family of enzymes. The W center coordinated by the two MGDs with the [4Fe-4S] cluster in close proximity, is unique for an enzyme of the DMSOR family); Syntrophotalea acetylenica [Boll 2016]
- evolution (the enzyme belongs to the tungsten containing enzymes, it is a unique W, Fe-S enzyme and a member of the dimethyl sulfoxide reductase (DMSOR) family of enzymes. The W, Fe-S-dependent enzyme might have arosen recently as a means for microbes to take advantage of local anthropogenic sources of acetylene or it represents the relic of some ancestral biochemical process); Rhodobacter capsulatus, Rhodococcus ruber, Rhodococcus opacus, Gordonia alkanivorans, Syntrophotalea acetylenica, Norcadia rhodochorous, Rhodococcus sp. A1 [Kroneck 2016]
- metabolism (in isoprenoid biosynthesis, the protein (E)-4-hydroxy-3-methyl-but-2-enyl diphosphate reductase performs a 2H+/2e- reduction and deoxygenation of (E)-4-hydroxy-3-methyl-but-2-enyl diphosphate, yielding isopentenyl diphosphate and dimethylallyl diphosphate. In addition to its role as a 2H+/2e- reductase in isoprenoid biosynthesis, IspH can catalyse a second class of reactions: the addition of water to acetylene groups to produce aldehyde and ketone products); Escherichia coli [Liao 2013]

Localisation:
- soluble; Syntrophotalea acetylenica [Tenbrink 2011]
- soluble (the enzyme activity is localized exclusively in the soluble fraction of the cell extract); Syntrophotalea acetylenica [Kroneck 2016, Boll 2016]

Source tissue:
- strictly anaerobic growth conditions; Syntrophotalea acetylenica [Seiffert 2007]
- the organism grows on C2H2 as sole source of carbon and energy in the presence of dioxygen; Norcadia rhodochorous, Rhodococcus sp. A1 [Kroneck 2016]
- the organism is grown anaerobically in tungstate-supplemented fresh water medium; Syntrophotalea acetylenica [Einsle 2005]
- the organism is grown in carbonate-buffered, sulfide-reduced, and tungstate-supplemented fresh water medium, optimally at pH 6.8-7.0; Syntrophotalea acetylenica [Meckenstock 1999]
- culture condition:acetylene-grown cell; Rhodococcus ruber, Rhodococcus opacus, Gordonia sp., Syntrophotalea acetylenica [Rosner 1997, Rosner 1995]
- culture condition:molybdate-grown cell; Syntrophotalea acetylenica [Rosner 1995]
- culture condition:tungstate-grown cell; Syntrophotalea acetylenica [Rosner 1995]

Variants:
- construction of active-site variants, and of a fusion protein of the N-terminal chaperone binding site of the Escherichia coli nitrate reductase NarG to the AH gene improving the yield and activity of AH and its variants significantly, overview; Syntrophotalea acetylenica [Tenbrink 2011]
- C141S (site-directed mutagenesis); Syntrophotalea acetylenica [Kroneck 2016, Boll 2016]
- D13A (site-directed mutagenesis of catalytically important Asp13, a direct neighbor of the [4Fe-4S] coordinating Cys12, forms a close hydrogen bond of 2.41 A to the oxygen ligand of the W ion, the mutant shows significant loss of activity compared to wild-type); Syntrophotalea acetylenica [Kroneck 2016, Boll 2016]
- D13E (site-directed mutagenesis of catalytically important Asp13, a direct neighbor of the [4Fe-4S] coordinating Cys12, forms a close hydrogen bond of 2.41 A to the oxygen ligand of the W ion, the mutant shows unaltered activity compared to wild-type); Syntrophotalea acetylenica [Kroneck 2016, Boll 2016]
- D13E (site-directed mutagenesis, almost inactive mutant); Syntrophotalea acetylenica [Tenbrink 2011]
- I142A (site-directed mutagenesis, Ile142 is part of the hydrophobic ring that is proposed to form the substrate binding cavity at the end of the access tunnel towards the active site, its exchange against alanine results in a strong loss of activity); Syntrophotalea acetylenica [Kroneck 2016, Boll 2016]
- I142A (site-directed mutagenesis, the mutant shows a marked loss of activity compared to the wild-type enzyme); Syntrophotalea acetylenica [Tenbrink 2011]
- K48A (site-directed mutagenesis of the residue involved in electron transfer between the two cofactors, the exchange of Lys48 against alanine does not affect catalysis); Syntrophotalea acetylenica [Kroneck 2016, Boll 2016]
- K48A (site-directed mutagenesis, the mutant shows unaltered activity compared to the wild-type enzyme); Syntrophotalea acetylenica [Tenbrink 2011]

Subunits:
- analysis of the active W(IV) state three-dimensional structure, overview; Syntrophotalea acetylenica [Tenbrink 2011]
- domain I (residues 4-60) harbors the [4Fe-4S] cluster, ligated by the four cysteine residues Cys9, Cys12, Cys16 and Cys46. Domains II (residues 65-136 and 393-542) and III (residues 137-327) have an alphabetaalpha-fold with homologies to the NAD-binding fold of dehydrogenases; Syntrophotalea acetylenica [Boll 2016]
- four domain structure with active site access pathway, active site architecture, overview; Syntrophotalea acetylenica [Seiffert 2007]
- x * 83500, about, mass spectrometry; Syntrophotalea acetylenica [Kroneck 2016, Boll 2016]
- monomer (1 * 73000); Syntrophotalea acetylenica [Yadav 1997]
- monomer (1 * 73000, SDS-PAGE); Syntrophotalea acetylenica [Meckenstock 1999, Rosner 1995]
- monomer (1 * 85000, MALDI mass spectrometry); Syntrophotalea acetylenica [Einsle 2005]

Molecular weight:
- 60000 Da (gel filtration); Syntrophotalea acetylenica [Rosner 1995]
- 73000 Da (1 * 73000); Syntrophotalea acetylenica [Yadav 1997]
- 73000 Da (1 * 73000, SDS-PAGE); Syntrophotalea acetylenica [Meckenstock 1999, Rosner 1995]
- 83550 Da (MALDI mass spectrometry); Syntrophotalea acetylenica [Meckenstock 1999]
- 85000 Da (mass spectrometry); Syntrophotalea acetylenica [Einsle 2005]

pH optimum:
- 6-6.5; Syntrophotalea acetylenica [Rosner 1995, Tenbrink 2011]
- 6-7; Syntrophotalea acetylenica [Einsle 2005]
- 7 (assay at); Syntrophotalea acetylenica [Meckenstock 1999]

pH range:
- 4-9; Syntrophotalea acetylenica [Rosner 1995]

Temperature optimum:
- 30 °C (assay at); Syntrophotalea acetylenica [Meckenstock 1999]
- 50 °C; Syntrophotalea acetylenica [Einsle 2005, Rosner 1995, Tenbrink 2011]

Temperature range:
- 22-80 °C; Syntrophotalea acetylenica [Rosner 1995]

pI:
- 4.3 (chromatofocusing); Syntrophotalea acetylenica [Rosner 1995]

Storage:
- enzyme activity is stable even after prolonged storage of the cell extract or of the purified protein under air; Syntrophotalea acetylenica [Rosner 1995]

Oxidation stability:
- the enzyme is oxygen-sensitive; Syntrophotalea acetylenica [Einsle 2005, Meckenstock 1999]

Crystal structure:
- high resolution crystal structure determination of the W-dependent enzyme crystallized under the exclusion of dioxygen (N2/H2 (94%/6% v/v)) at 1.26 A resolution, PDB ID 2E7Z; Syntrophotalea acetylenica [Kroneck 2016, Boll 2016]
- purified enzyme, the mother liquor contains plus 15% (v/v) 2-methyl-2,5-pentanediol, X-ray diffraction structure determination and analysis at 1.26-1.95 A resolution, modeling; Syntrophotalea acetylenica [Seiffert 2007]
- purified native enzyme, sitting drop vapour diffusion method in a 95%N2/5%H2 atmosphere, 10 mg/ml protein in 5 mM HEPES-NaOH, pH 7.5, and 3 mM dithionite or Ti(III)citrate, mixing with an equal volume of 0.002 ml of precipitant solution equilibrated against 0.3 ml of reservoir, 20°C, 3 weeks, X-ray diffraction structure determination and analysis at 2.3 A resolution, molecular replacement; Syntrophotalea acetylenica [Einsle 2005]
- purified recombinant NarG-fusion acetylene hydratase, sitting and hanging drop vapor diffusion methods, small crystals after 3 to 4 weeks, 6.5-10 mg/ml protein in solution containing 5 mM HEPES-NaOH, pH 7.5, and 7.5 mM Na2S2O4, cryoprotection by 20% v/v 2-methyl-2,4-pentanediol, X-ray diffraction structure determination and analysis; Syntrophotalea acetylenica [Tenbrink 2011]
- the enzyme complexed with the aldehyde 4-oxobutyl diphosphate, X-ray diffraction structure determination and anaysis at 1.8 A resolution; Escherichia coli [Liao 2013]

Cloning:
- cloning of AH gene in Escherichia coli strain JM109, expression of wild-type enzyme, active-site variants of the enzyme, and of the nitrate reductase N-terminal chaperone binding site NarG-fusion enzyme in Escherichia coli strain BL21(DE3); Syntrophotalea acetylenica [Tenbrink 2011]

Purification:
- native enzyme 29.7fold by ammonium sulfate fractionation, ion exchange chromatography, and gel filtration to homogeneity; Syntrophotalea acetylenica [Einsle 2005]
- native enzyme 7.6fold by ammonium sulfate fractionation, ion exchange chromatography, and gel filtration to homogeneity; Syntrophotalea acetylenica [Meckenstock 1999]
- under air at room temperature, native enzyme 240-fold by ammonium sulfate fractionation, anion exchange chromatography, gel filtration, and a second anion exchange chromatography step to homogeneity; Syntrophotalea acetylenica [Rosner 1995]

Names used:
- the enzyme structurally belongs to the dimethyl sulfoxide reductase family of enzymes; Syntrophotalea acetylenica [Seiffert 2007]
- (E)-4-hydroxy-3-methyl-but-2-enyl diphosphate reductase; Escherichia coli [Liao 2013]
- AH; Syntrophotalea acetylenica [Yadav 1997]
- HMBPP reductase; Escherichia coli [Liao 2013]
- ispH; Escherichia coli [Liao 2013]
- tungsten-dependent acetylene hydratase; Syntrophotalea acetylenica [Einsle 2005]

References:
[Einsle 2005] Einsle, O.; Niessen, H.; Abt, D.J.; Seiffert, G.; Schink, B.; Huber, R.; Messerschmidt, A.; Kroneck, P.M.H. Crystallization and preliminary x-ray analysis of the tungsten-dependent acetylene hydratase from Pelobacter acetylenicus (2005), Acta Crystallogr. Sect. F, F61, 299-301.
[Meckenstock 1999] Meckenstock, R.U.; Krieger, R.; Ensign, S.; Kroneck, P.M.H.; Schink, B. Acetylene hydratase of Pelobacter acetylenicus. Molecular and spectroscopic properties of the tungsten iron-sulfur enzyme (1999), Eur. J. Biochem., 264, 176-182.
[Rosner 1997] Rosner, B.M.; Rainey, F.A.; Kroppenstedt, R.M.; Schink, B. Acetylene degradation by new isolates of aerobic bacteria and comparison of acetylene hydratase enzymes (1997), FEMS Microbiol. Lett., 148, 175-180.
[Yadav 1997] Yadav, J.; Das, S.K.; Sarkar, S. A functional mimic of the new class of tungstoenzyme acetylene hydratase (1997), J. Am. Chem. Soc., 119, 4315-4316.
[Rosner 1995] Rosner, B.M.; Schink, B. Purification and characterization of acetylene hydratase of Pelobacter acetylenicus, a tungsten iron-sulfur protein (1995), J. Bacteriol., 177, 5767-5772.
[Seiffert 2007] Seiffert, G.B.; Ullmann, G.M.; Messerschmidt, A.; Schink, B.; Kroneck, P.M.H.; Einsle, O. Structure of the non-redox-active tungsten/[4Fe:4S] enzyme acetylene hydratase (2007), Proc. Natl. Acad. Sci. USA, 104, 3073-3077.
[Vincent 2010] Vincent, M.A.; Hillier, I.H.; Periyasamy, G.; Burton, N.A. A DFT study of the possible role of vinylidene and carbene intermediates in the mechanism of the enzyme acetylene hydratase (2010), Dalton Trans., 39, 3816-3822.
[Antony 2009] Antony, S.; Bayse, C. Theoretical studies of models of the active site of the tungstoenzyme acetylene hydratase (2009), Organometallics, 28, 4938-4944.
[Liao 2011] Liao, R.; Himo, F. Theoretical study of the chemoselectivity of tungsten-dependent acetylene hydratase (2011), ACS Catal., 1, 937-944.
[Tenbrink 2011] Tenbrink, F.; Schink, B.; Kroneck, P.M. Exploring the active site of the tungsten, iron-sulfur enzyme acetylene hydratase (2011), J. Bacteriol., 193, 1229-1236.
[Liao 2010] Liao, R.Z.; Yu, J.G.; Himo, F. Mechanism of tungsten-dependent acetylene hydratase from quantum chemical calculations (2010), Proc. Natl. Acad. Sci. USA, 107, 22523-22527.
[Liao 2013] Liao, R.Z.; Thiel, W. Convergence in the QM-only and QM/MM modeling of enzymatic reactions: A case study for acetylene hydratase (2013), J. Comput. Chem., 34, 2389-2397.
[Kroneck 2016] Kroneck, P.M.H. Acetylene hydratase a non-redox enzyme with tungsten and iron-sulfur centers at the active site (2016), J. Biol. Inorg. Chem., 21, 29-38 .
[Boll 2016] Boll, M.; Einsle, O.; Ermler, U.; Kroneck, P.M.H.; Ullmann, G.M. Structure and function of the unusual tungsten enzymes acetylene hydratase and class II benzoyl-coenzyme A reductase (2016), J. Mol. Microbiol. Biotechnol., 26, 119-137 .